UTP22 (SGD:S000003322)
Organism: Saccharomyces cerevisiae S288C
Type: Gene Ontology causal activity model

Annotated activities:
- UTP22 acts in tRNA export from nucleus [PMID 23194188]
- UTP22 acts in rRNA processing [PMID 12837249]
- UTP22 has no recorded molecular function [GO_REF:0000015]
Other statements:
- UTP22 (located in nucleolus) [PMID 15590835]
- UTP22 (located in nucleus) [PMID 14562095]
- UTP22 (part of 90S preribosome) [PMID 12150911]
- UTP22 (part of CURI complex) [PMID 17452446]
- UTP22 (part of UTP-C complex) [PMID 17515605]
- UTP22 (part of small-subunit processome) [PMID 15590835]